neuroblastoma
Organism: Homo sapiens
Source: CancerGeneCensus, tumour types germline

Members (3):
- ALK, LMO1, PHOX2B